Regulon: HutC regulon
Species: Moritella sp. PE36
Database: RegPrecise 3
Biological process: Histidine utilization
Effector: cis-Urocanic acid
Regulator family: GntR/Others
Regulator locus tag: PE36_09016
Regulog: HutC - Psychromonadaceae/Aeromonadales
Regulator type: Transcription factor
Regulation mode: repressor
Size: 5 genes in 2 operons
Method: comparative genomics reconstruction; positions are relative to the first gene's start codon

Regulated operons:
Operon hutI-hutG2-hutU-hutH
  Site: TTAATTGTATATACATTTAA at -35 (score 5.9)
  hutI (PE36_09011): Imidazolonepropionase (EC 3.5.2.7)
  hutG2 (PE36_09006): Formiminoglutamase (EC 3.5.3.8)
  hutU (PE36_09001): Urocanate hydratase (EC 4.2.1.49)
  hutH (PE36_08996): Histidine ammonia-lyase (EC 4.3.1.3)
Operon hutC
  Site: TCATTTGTATAGTCAATTAA at -80 (score 4.7)
  hutC (PE36_09016): Histidine utilization repressor, GntR family
